Organism: Mus musculus

Ligands in cell-cell communication lists:
1. Atp1a3 (Sodium/potassium-transporting ATPase subunit alpha-3): listed by Baccin 2020; most lists have ligand and receptor the other way round; membrane ligand; curators' verdict: not expressed
2. Lrp4 (Low-density lipoprotein receptor-related protein 4): listed by Baccin 2020; most lists have ligand and receptor the other way round; membrane ligand; curators' verdict: not expressed

Receptor: Agrn
Protein name: Agrin